Ortholog: spastin
KEGG ortholog K13254
Symbol: SPAST
EC: 5.6.1.1

Diseases
  Hereditary spastic paraplegia (H00266)

Functional classification
  KEGG Orthology (KO) > Brite Hierarchies > Protein families: genetic information processing > Membrane trafficking
  KEGG Orthology (KO) > Brite Hierarchies > Protein families: signaling and cellular processes > Cytoskeleton proteins
  Enzymes > 5. Isomerases > 5.6  Isomerases altering macromolecular conformation > 5.6.1  Enzymes altering polypeptide conformation or assembly > 5.6.1.1  microtubule-severing ATPase
  Membrane trafficking > Endoplasmic reticulum (ER) - Golgi transport > Others > Others
  Cytoskeleton proteins > Eukaryotic cytoskeleton proteins > Microtubules > Tubulin-binding proteins > Microtubule severing proteins

Genes in model organisms
  Homo sapiens (human): SPAST
  Mus musculus (house mouse): Spast
  Drosophila melanogaster (fruit fly): spas
  Caenorhabditis elegans (nematode): spas-1
  Arabidopsis thaliana (thale cress): AT2G45500
  Rattus norvegicus (rat): Spast
  Danio rerio (zebrafish): spast
  Oryza sativa japonica (Japanese rice): 4339999

Cross-references
  GO: 0008568 0043014 0048487
  TC: 1.R.1.1.1

References
  Hazan J et al. Spastin, a new AAA protein, is altered in the most frequent form of autosomal dominant spastic paraplegia. Nat Genet 23:296-303 (1999) doi:10.1038/15472
  Park SH et al. Hereditary spastic paraplegia proteins REEP1, spastin, and atlastin-1 coordinate microtubule interactions with the tubular ER network. J Clin Invest 120:1097-110 (2010) doi:10.1172/JCI40979
